Ligand: PRSS23
Organism: Homo sapiens
Protein name: Serine protease 23

Receptors in cell-cell communication lists:
- TMEM222 (Transmembrane protein 222): listed by EMBRACE (via LIANA), LRdb, OmniPath ligrecextra, Ramilowski 2015, iTALK; literature supported; PMID 16169070, 17145710